Organism: Bacillus subtilis (strain 168)

Member: Nitrite reductase [NAD(P)H], gene nasD (BSU03300), UniProt P42435, EC 1.7.1.4
  NH4(+) + 3 NADP(+) + 2 H2O = nitrite + 3 NADPH + 5 H(+) [RHEA:24632]
  NH4(+) + 3 NAD(+) + 2 H2O = nitrite + 3 NADH + 5 H(+) [RHEA:24628]
  Cofactors: siroheme, [2Fe-2S] cluster, [4Fe-4S] cluster, FAD
  Function: Required for nitrite assimilation.

Pathway: nitrate reduction (assimilation) (nitrogen metabolism) in Bacillus subtilis (strain 168).
